OptFlux repository model iMG746: Alanine and Aspartate Metabolism
Organism: an organism that the file does not name
16 reactions and 22 genes.

- 2-Oxoglutarate + L-Alanine ⇌ L-Glutamate + Pyruvate in the cytoplasm. L alanine transaminase (EC 2.6.1.2), encoded by Mbar_A2080 or Mbar_A1137.
- 2-Oxoglutarate + L-Aspartate ⇌ L-Glutamate + Oxaloacetate in the cytoplasm. aspartate transaminase (EC 2.6.1.1), encoded by Mbar_A1546 or Mbar_A2080 or Mbar_A2083 or Mbar_A3113.
- ATP + Bicarbonate + Pyruvate → ADP + H + Oxaloacetate + Phosphate in the cytoplasm. pyruvate carboxylase (EC 6.4.1.1), encoded by Mbar_A1587 and Mbar_A1586.
- L-Alanine + ATP + tRNA-Ala → L-Alanyl-tRNA-Ala + AMP + Diphosphate in the cytoplasm. Alanyl tRNA synthetase (EC 6.1.1.7), encoded by Mbar_A1361 or Mbar_A2092.
- N6-1-2-Dicarboxyethyl-AMP → AMP + Fumarate in the cytoplasm. adenylosuccinate lyase, encoded by Mbar_A0673.
- N-omega--L-Arginino-succinate ⇌ L-Arginine + Fumarate in the cytoplasm. argininosuccinate lyase (EC 4.3.2.1), encoded by Mbar_A0004.
- L-Aspartate + GTP + IMP → N6-1-2-Dicarboxyethyl-AMP + GDP + 2 H + Phosphate in the cytoplasm. adenylosuccinate synthase (EC 6.3.4.4), encoded by Mbar_A0403.
- L-Aspartate + ATP + L-Citrulline → AMP + N-omega--L-Arginino-succinate + H + Diphosphate in the cytoplasm. argininosuccinate synthase (EC 6.3.4.5), encoded by Mbar_A2373.
- 4-Phospho-L-aspartate + H + Nicotinamide-adenine-dinucleotide-phosphate--reduced → L-Aspartate-4-semialdehyde + Nicotinamide-adenine-dinucleotide-phosphate + Phosphate in the cytoplasm. aspartate semialdehyde dehydrogenase irreversible, encoded by Mbar_A0760.
- L-Homoserine + Nicotinamide-adenine-dinucleotide-phosphate ⇌ L-Aspartate-4-semialdehyde + H + Nicotinamide-adenine-dinucleotide-phosphate--reduced in the cytoplasm. homoserine dehydrogenase NADPH (EC 1.1.1.3), encoded by Mbar_A1898.
- L-Asparagine + H2O → L-Aspartate + Ammonium in the cytoplasm. L asparaginase (EC 3.5.1.1, 3.5.1.38, 3.5.5.4), encoded by Mbar_A0003.
- L-Aspartate + ATP + L-Glutamine + H2O → AMP + L-Asparagine + L-Glutamate + H + Diphosphate in the cytoplasm. asparagine synthase glutamine hydrolysing (EC 6.3.5.4), encoded by Mbar_A2257.
- L-Aspartate + H → beta-Alanine + CO2 in the cytoplasm. aspartate 1 decarboxylase (EC 4.1.1.11, 4.1.1.15), encoded by Mbar_A2744.
- L-Aspartate + Carbamoyl-phosphate → N-Carbamoyl-L-aspartate + H + Phosphate in the cytoplasm. aspartate carbamoyltransferase (EC 2.1.3.2), encoded by Mbar_A1167 and Mbar_A1168.
- L-Aspartate + ATP → 4-Phospho-L-aspartate + ADP in the cytoplasm. aspartate kinase irreversible, encoded by Mbar_A0861.
- L-Aspartate + ATP + tRNA-Asp → AMP + L-Aspartyl-tRNA-Asp + Diphosphate in the cytoplasm. Aspartyl tRNA synthetase (EC 6.1.1.12, 6.1.1.23), encoded by Mbar_A3173.

Genes: Mbar_A0673, Mbar_A0403, Mbar_A2080, Mbar_A1137, Mbar_A1361, Mbar_A2092, Mbar_A0004, Mbar_A2373, Mbar_A0760, Mbar_A0003, Mbar_A2257, Mbar_A2744, Mbar_A1167, Mbar_A1168, Mbar_A0861, Mbar_A1546, Mbar_A2083, Mbar_A3113, Mbar_A3173, Mbar_A1898, Mbar_A1587, Mbar_A1586